# luxS

Organism: Bacillus subtilis 168
Source: DBTBS 4.1

Genes
Genes Synonyms Direction Genome position Function COG ID
luxS ytjB - 3137495..3137968 COG1854T

Operon evidence: Genome analysis
Reference: Lapidus A, et al. (1997), Genbank AF008220

Promoters

No Data

Terminator

Terminator sequence Absolute position Position from stop codon Free energy [kcal/mol] Downstream of
GAAAGGACCTTTTTGCGCTTAAGCAAAAAGGTCTTTTTTGTGACGTCT
     >>>>>>>>>>>      <<<<<<<<<<<
3137458..3137485
10..37
-18.8
luxS
